CRM1 (SGD:S000003450)
Organism: Saccharomyces cerevisiae S288C
Type: Gene Ontology causal activity model

Annotated activities:
- CRM1 has U1 snRNA binding [direct assay: PMID 31189105]
- CRM1 has U2 snRNA binding [direct assay: PMID 31189105]
- CRM1 has U4 snRNA binding [direct assay: PMID 31189105]
- CRM1 has U5 snRNA binding [direct assay: PMID 31189105]
- CRM1 has U6 snRNA binding [direct assay: PMID 31189105]
- CRM1 acts in ribosomal large subunit export from nucleus [mutant phenotype: PMID 11313466]
- CRM1 acts in nuclear export [mutant phenotype: PMID 31189105]
- CRM1 acts in protein export from nucleus [mutant phenotype: PMID 9323132]
- CRM1 acts in protein localization to kinetochore [genetic interaction: PMID 19139260]
- CRM1 acts in mRNA export from nucleus [mutant phenotype: PMID 9323132]
- CRM1 has nuclear import signal receptor activity [mutant phenotype: PMID 9323132]
Other statements:
- CRM1 (located in kinetochore) [direct assay: PMID 19139260]
- CRM1 (located in nucleus) [direct assay: PMID 9891088]
- CRM1 (located in spindle pole body) [direct assay: PMID 18573877]